Pathway figure: Model illustrating that early and late ISGs induction is regulated by multiple STAT1 posttranslational modifications
Paper: Inhibitor of κB Kinase ϵ (IKKϵ), STAT1, and IFIT2 Proteins Define Novel Innate Immune Effector Pathway against West Nile Virus Infection. Olivia Perwitasari, et al. J Biol Chem. 2011 Dec 30;286(52):44412-44423. PMC3247963, F7
Automatic matches of the figure's words to Homo sapiens gene names (unchecked): IFNAR2, IFNAR1, TYK2

Caption: A model illustrating that early and late ISGs induction is regulated by multiple STAT1 posttranslational modifications. 1, the canonical JAK-STAT signaling is activated following type I IFN binding to its receptor, which results in STAT1 Tyr-701 phosphorylation, ISGF3 formation, and its nuclear translocation. ISGF3 binding to the ISRE element induces transcription of ISGs. 2, chromatin-bound STAT1 can be phosphorylated by MAPK at residue Ser-727, which induces its sumoylation. 3 and 4, nuclear STAT1 is also acetylated by histone acetyltransferase (HAT) CREB-binding protein (CBP), resulting in recruitment of TCP1, which catalyzes STAT1 tyrosine dephosphorylation. Sumoylated-acetylated STAT1 cycles back to the cytoplasm, and both modifications render STAT1 unable to be further tyrosine-phosphorylated. 5 and 6, type I IFN signaling and unknown IFN-stimulated factor(s) activate IKKϵ phosphorylation of STAT1 Ser-708. 7, STAT1 molecules phosphorylated at Ser-708 can enter the nucleus and induce expression of a specific ISG subset. pY, tyrosine phosphorylation; pS, serine phosphorylation; Ac, acetylation; Su, sumoylation.
